Pathway figure: Negative regulators of the RIG-I-like receptor signaling pathway
Paper: Negative regulators of the RIG-I-like receptor signaling pathway. Kendra M. Quicke, et al. Eur J Immunol. ;47(4):615-628. PMC5554756, Figure 2
Text mining of the figure suggests these Homo sapiens genes: ARL16, ARL5B, NOD2, SEC14L1, USP15, TRIM13, TRIM59, TRIM25, RNF125, USP3, USP2, MAVS, RNF122, USP25

Caption: Negative regulators act at multiple points along the RLR signaling pathway to inhibit activation of RIG-I and MDA5, or to prevent their interaction with MAVS. ARL16, ARL5B, and possibly LGP2 prevent RIG-I and MDA5 from recognizing and binding RNA ligands. A20, NOD2, and LGP2 may inhibit initial activation of RIG-I, whereas TRIM13 and TRIM59 may inhibit MDA5 activation. FAT10 stops activated RIG-I from translocating to MAVS, and Atg5-Atg12, SEC14L1, and USP15 all prevent proper CARD-CARD interaction between RIG-I and MAVS. De-ubiquitinating enzymes, such as USP15, USP3, USP25, and USP21, remove the K63-linked polyubiquitin chains required for RIG-I and MDA5 activation, thus de-activating the RLRs. In contrast, E3 ubiquitin ligases, such as RNF125, RNF122, and c-Cbl K48-ubiquitinate RIG-I and MDA5, targeting them for degradation by the proteasome.
